Ortholog: tagatose 6-phosphate kinase
KEGG ortholog K00917
Symbol: lacC
EC: 2.7.1.144

Reactions catalysed:
D-Tagatose 6-phosphate + ATP <=> D-Tagatose 1,6-bisphosphate + ADP (R03236)

Pathways:
Galactose metabolism (map00052)
Metabolic pathways (map01100)

Functional classification:
Enzymes > 2. Transferases > 2.7  Transferring phosphorus-containing groups > 2.7.1  Phosphotransferases with an alcohol group as acceptor > 2.7.1.144  tagatose-6-phosphate kinase

Cross-references:
COG: COG1105
GO: 0009024

References:
van Rooijen RJ et al. Molecular cloning, characterization, and nucleotide sequence of the tagatose 6-phosphate pathway gene cluster of the lactose operon of Lactococcus lactis. J Biol Chem 266:7176-81 (1991) PMID:1901863
